Left side:
- (9Z,12Z)-octadecadien-1-ol: CHEBI:73534; formula C18H34O, charge 0; SMILES CCCCC/C=C\C/C=C\CCCCCCCCO
- 1-hexadecanoylglycerone 3-phosphate [1-palmitoylglycerone 3-phosphate(2−)]: CHEBI:58303; formula C19H35O7P, charge -2; SMILES CCCCCCCCCCCCCCCC(=O)OCC(=O)COP(=O)([O-])[O-]
Right side:
- 1-O-(9Z,12Z)-octadecadienylglycerone 3-phosphate [1-(9Z,12Z)-octadecadienylglycerone 3-phosphate(2−)]: CHEBI:77473; formula C21H37O6P, charge -2; SMILES CCCCC/C=C\C/C=C\CCCCCCCCOCC(=O)COP(=O)([O-])[O-]
- hexadecanoate: CHEBI:7896; formula C16H31O2, charge -1; SMILES CCCCCCCCCCCCCCCC(=O)[O-]
- H(+) [hydron]: CHEBI:15378; formula H, charge 1; SMILES [H+]
Reaction SMILES (left to right): CCCCC/C=C\C/C=C\CCCCCCCCO.CCCCCCCCCCCCCCCC(=O)OCC(=O)COP(=O)([O-])[O-]>>CCCCC/C=C\C/C=C\CCCCCCCCOCC(=O)COP(=O)([O-])[O-].CCCCCCCCCCCCCCCC(=O)[O-].[H+]
Status: approved, chemically balanced.

Literature: PMID:7030211

These participants make up RHEA:40703: (9Z,12Z)-octadecadien-1-ol + 1-hexadecanoylglycerone 3-phosphate = 1-O-(9Z,12Z)-octadecadienylglycerone 3-phosphate + hexadecanoate + H(+)
